Drug: Ethyl L-cysteine hydrochloride (JP18)
KEGG drug D01559
Also called: L-Cysteine, ethyl ester, hydrochloride; Daiace (TN)

Properties
Formula: C5H11NO2S. HCl
Exact mass: 185.0277
Mol weight: 185.67

Efficacy
Expectorant

Classification
Therapeutic category of drugs in Japan > 2  Agents affecting individual organs > 22  Respiratory organ agents > 223  Expectorants > 2233  Cysteines
Classification of Japanese OTC drugs > Agents for respiratory organs > 26 Antitussives and expectorants
Risk category of Japanese OTC drugs > Second-class OTC drugs > Inorganic and organic chemicals > Ethyl cysteine
Drugs listed in the Japanese Pharmacopoeia > Chemicals

Comment
Cysteine derivative
Therapeutic category: 2233
Product: D01559<JP>

Cross-references
CAS: 868-59-7
PubChem: 7848622
ChEBI: 31569
LigandBox: D01559
NIKKAJI: J237.621K
